Organism: Pseudomonas aeruginosa PAO1
Location: Outer Membrane Vesicle
General function: cytolysis, pathogenesis, response to bacterium
Specific function: endonuclease activity, receptor binding

Protein: pyocin S2 (pys2, PA1150)